One subsystem of iIS312_Epimastigote, a genome-scale metabolic model of Trypanosoma cruzi Dm28c: 20 reactions and 15 genes.

reaction | equation | compartment | EC | gene rule | PMID
Phosphopentomutase | Alpha-D-Ribose 1-phosphate <-> Alpha-D-Ribose 5-phosphate | cytosol | 5.4.2.7, 5.4.2.2 | TCDM_02490 or TCDM_14025 | -
Phosphoribosylpyrophosphate synthetase | ATP C10H12N5O13P3 + Alpha-D-Ribose 5-phosphate <-> AMP C10H12N5O7P + H+ + 5-Phospho-alpha-D-ribose 1-diphosphate | cytosol | 2.7.6.1 | TCDM_01624 or TCDM_02935 or TCDM_04347 or TCDM_07491 | -
Transketolase | Alpha-D-Ribose 5-phosphate + D-Xylulose 5-phosphate <-> Glyceraldehyde 3-phosphate + Sedoheptulose 7-phosphate | cytosol | 2.2.1.1 | TCDM_07253 | -
Transaldolase | Glyceraldehyde 3-phosphate + Sedoheptulose 7-phosphate <-> D-Erythrose 4-phosphate + D-Fructose 6-phosphate | cytosol | 2.2.1.2 | TCDM_08056 | -
Transketolase | D-Erythrose 4-phosphate + D-Xylulose 5-phosphate <-> D-Fructose 6-phosphate + Glyceraldehyde 3-phosphate | cytosol | 2.2.1.1 | TCDM_07253 | -
Ribose-5-phosphate isomerase | Alpha-D-Ribose 5-phosphate <-> D-Ribulose 5-phosphate | cytosol | 5.3.1.6 | TCDM_14453 | -
Ribulose 5-phosphate 3-epimerase | D-Ribulose 5-phosphate <-> D-Xylulose 5-phosphate | cytosol | 5.1.3.1 | TCDM_00120 | -
Deoxyribokinase,glycosomal | ATP C10H12N5O13P3 + Deoxyribose C5H10O4 -> 2-Deoxy-D-ribose 5-phosphate + ADP C10H12N5O10P2 + H+ | peroxisome/glyoxysome | - | TCDM_01953 | -
Deoxyribose-phosphatealdolase,glycosomal | 2-Deoxy-D-ribose 5-phosphate <-> Acetaldehyde + Glyceraldehyde 3-phosphate | peroxisome/glyoxysome | - | - | -
Transketolase,glycosomal | D-Erythrose 4-phosphate + D-Xylulose 5-phosphate <-> D-Fructose 6-phosphate + Glyceraldehyde 3-phosphate | peroxisome/glyoxysome | - | TCDM_07253 | -
Transketolase,glycosomal | Alpha-D-Ribose 5-phosphate + D-Xylulose 5-phosphate <-> Glyceraldehyde 3-phosphate + Sedoheptulose 7-phosphate | peroxisome/glyoxysome | - | TCDM_07253 | -
Ribokinase,glycosomal | ATP C10H12N5O13P3 + D-Ribose <-> ADP C10H12N5O10P2 + H+ + Alpha-D-Ribose 5-phosphate | peroxisome/glyoxysome | - | TCDM_01953 | -
Ribose-5-phosphateisomerase,glycosomal | Alpha-D-Ribose 5-phosphate <-> D-Ribulose 5-phosphate | peroxisome/glyoxysome | - | TCDM_14453 | -
Ribulose5-phosphate3-epimerase,glycosomal | D-Ribulose 5-phosphate -> D-Xylulose 5-phosphate | peroxisome/glyoxysome | - | TCDM_06074 | - Closed in the default model.
Beta-D-Glucose-6-phosphate NADP+ 1-oxoreductase | Beta D glucose 6 phosphate C6H11O9P + NADP+ -> 6-phospho-D-glucono-1,5-lactone + H+ + NADPH | cytosol | 1.1.1.363, 1.1.1.49 | TCDM_11676 | -
6-phosphogluconolactonase | 6-phospho-D-glucono-1,5-lactone + H2O -> 6-Phospho-D-gluconate + H+ | cytosol | 3.1.1.31 | TCDM_11574 | -
Phosphogluconate dehydrogenase | 6-Phospho-D-gluconate + NADP+ -> CO2 + NADPH + D-Ribulose 5-phosphate | cytosol | 1.1.1.44, 1.1.1.351 | TCDM_00158 | -
Glucose-6-phosphatedehydrogenase,glycosomal | Beta D glucose 6 phosphate C6H11O9P + NADP+ -> 6-phospho-D-glucono-1,5-lactone + H+ + NADPH | peroxisome/glyoxysome | - | TCDM_11676 | -
6-phosphogluconolactonase,glycosomal | 6-phospho-D-glucono-1,5-lactone + H2O -> 6-Phospho-D-gluconate + H+ | peroxisome/glyoxysome | - | TCDM_11574 | -
Gluconatekinase,glycosomal | ATP C10H12N5O13P3 + D Gluconate C6H11O7 <-> 6-Phospho-D-gluconate + ADP C10H12N5O10P2 + H+ | peroxisome/glyoxysome | - | - | -

Subsystem: Pentose Phosphate Pathway